Pathway figure: Selected impacts of MGO exposure in SH-SY5Y cells
Paper: An integrated proteomics and metabolomics analysis of methylglyoxal-induced neurotoxicity in a human neuroblastoma cell line. Haomiao Wang, et al. NPJ Sci Food. 2024;8(NA). PMC11502746, F6
Text mining of the figure suggests these Homo sapiens genes: PFKL, IDH3G, IDH3B, ENO2, NDUFS4, UQCRB, NDUFA7, NDUFB4, COQ6, ATP5F1D, COX5B, KEAP1, TXNRD1, HMOX1, GCLM

Caption: a Effects on energy metabolism, showing disruptions in glycolysis, TCA cycle, and oxidative phosphorylation. b Effects on Nrf2/GSH axis, depicting activation of the Nrf2 pathway and upregulation of GSH levels. c Effects on amino acid catabolism, detailing disruptions in arginine biosynthesis and related impacts on the urea cycle induced by MGO. Red arrows indicate upregulation, blue arrows indicate downregulation, based on integrated omics analyses. Figure created with BioRender.com
